# E3 ubiquitin-protein ligase SDIR1
KEGG ortholog K16283
Symbol: SDIR1
EC: 2.3.2.27

[Genes in model organisms]
Arabidopsis thaliana (thale cress): SDIR1
Oryza sativa japonica (Japanese rice): 4332396
